Slc6a18 (MGI:MGI:1336892)
GO-CAM causal activity model. Organism: Mus musculus.

Annotated activities:
- Slc6a18 acts causally upstream of or within amino acid transmembrane transport (occurs in metanephros) [direct assay: PMID 17167413]
- Slc6a18 has protein binding; input Cltrn; occurs in metanephros [physical interaction: PMID 17167413]
Other statements:
- Slc6a18 (located in brush border membrane (part of metanephros)) [direct assay: PMID 17167413]
- Slc6a18 (located in plasma membrane) [direct assay: PMID 9932288]